# Nedosiran sodium (USAN)
KEGG drug D12723
Also called: Rivfloza (TN)

Properties
Formula: C662H865F19N231O413P57S6.57Na
Exact mass: 22285.1019
Mol weight: 22295.55
Type: RNA interference (RNAi) drug

Efficacy
Hepatic lactate dehydrogenase level lowering agent

Diseases
Primary hyperoxaluria type 1

Targets
LDHA (mRNA)

Classification
Anatomical Therapeutic Chemical (ATC) classification > A ALIMENTARY TRACT AND METABOLISM > A16 OTHER ALIMENTARY TRACT AND METABOLISM PRODUCTS > A16A OTHER ALIMENTARY TRACT AND METABOLISM PRODUCTS > A16AX Various alimentary tract and metabolism products > A16AX25 Nedosiran
Target-based classification of drugs > Enzymes > Oxidoreductases (EC1) > Dehydrogenases > LDHA
New drug approvals in the USA [br08319.html] > New molecular entities and new therapeutic biological products
New drug approvals in the USA, Europe and Japan [br08328.html] > Approval dates by FDA, EMA and PMDA

Comment
Treatment of primary hyperoxaluria
ATC code: A16AX25
Product: D12723<US>

Cross-references
CAS: 2247026-22-6
PubChem: 497621136
